Peptidoglycan biosynthesis in Synechocystis sp. PCC 6803
Subsystem of iSynCJ816, a genome-scale metabolic model of Synechocystis sp. PCC 6803. It holds 1 reaction and 1 gene.
The model file names no subsystems; reactions are grouped by the subsystem or pathway that their identifiers have in BiGG, VMH, KEGG or MetaCyc, so a group may be only a fragment of its pathway.

1. UDP-N-acetylmuramoyl-L-alanyl-D-glutamyl-L-lysyl-D-alanyl-D-alanine synthetase (gamma-glutamate)
   D-Alanyl-D-alanine + ATP C10H12N5O13P3 + Reduced ferredoxin + UDP-N-acetylmuramoyl-L-alanyl-gamma-D-glutamyl-L-lysine -> ADP C10H12N5O10P2 + Oxidized ferredoxin + Phosphate + UDP-N-acetylmuramoyl-L-alanyl-gamma-D-glutamyl-L-lysyl-D-alanyl-D-alanine  (cytosol)
   Genes: murF [SGL_RS10140]